PGE2 Promotes Apoptosis Induced by Cytokine Deprivation through EP3 Receptor and Induces Bim in Mouse Mast Cells
PGE2 Promotes Apoptosis Induced by Cytokine Deprivation through EP3 Receptor and Induces Bim in Mouse Mast Cells. Martina Kovarova, et al. PLoS One. 2014;9(7):e102948. PMC4108439, Figure 8

Withdrawal of cytokines results in activation of intrinsic apoptotic pathway due to imbalance between Bcl-2 anti-apoptotic protein family members and BH3 only pro-apoptotic proteins. Intrinsic apoptotic pathway in mast cells is upregulated by PGE2 via EP3 receptor and Ca2+-CaMII-ERK1/2 pathway. While Erk 1/2 mediated phosphorylation of BimEL and Bim L immediately after PGE2 stimulation and this leads to ubiquination and degradation of these isoforms, Erk also induces expression of c-Jun, a potent upregulator of Bim expression. Final outcome of Erk regulation of Bim is a balance between Bim degradation after its phosphorylation and increase in its expression due to c-Jun. Data presented here support view that increase expression of Bim and proapoptotic action of EP3-Ca2+-CamKII –Erk1/2 pathway is prevalent in mast cells in presence of PGE2 and during cytokine withdrawal.

Candidate Homo sapiens genes, from OCR of the figure and alias matching: CAMK2B, BCL2L11, JUN
